Organism: Bacillus subtilis 168
Source: SubtiWiki

Genes in order:
1. ytrH (BSU_29239): sporulation protein
2. ytrI (BSU_29240): sporulation protein

Sigma factor: sigE

Operon: ytrH to ytrI operon
